A drug

Properties
* Formula: C15H10FNO3
* Exact mass: 271.0645
* Mol weight: 271.24

Efficacy
* Anti-inflammatory, Estrogen receptor beta agonist

Targets
* NR3A2 (ESR2)

Pathways of the targets
* Estrogen signaling pathway (hsa04915)
* Prolactin signaling pathway (hsa04917)

Class
* Hormonal agent
* DG01584  Estrogen receptor agonist
* DG01630  beta-Estrogen receptor agonist

The drug described above: Prinaberel (USAN/INN)
KEGG drug D06631

Classification
* Drug groups > Hormonal agent > DG01584  Estrogen receptor agonist > DG01630  beta-Estrogen receptor agonist
* Target-based classification of drugs > Nuclear receptors > Estrogen like receptors > Estrogen receptor > NR3A2 (ESR2)

Comment
* Treatment of arthritis

Cross-references
* CAS: 524684-52-4
* PubChem: 47208282
* PDB-CCD: 041[PDBj]
* LigandBox: D06631
